Arabidopsis NF-YCs play dual roles in repressing brassinosteroid biosynthesis and signaling during light-regulated hypocotyl elongation
Arabidopsis NF-YCs play dual roles in repressing brassinosteroid biosynthesis and signaling during light-regulated hypocotyl elongation. Wenbin Zhang, et al. Plant Cell. 2021 Jul;33(7):2360-2374. PMC8364247, F6

A working model of the role of NF-YCs in light-triggered repression of the BR pathway. In the light, NF-YCs inhibit BR biosynthesis by directly repressing the expression of BR6ox2. On the other hand, NF-YCs enhance BIN2 activity by promoting the autophosphorylation of BIN2 for its stabilization. The NF-YC-mediated inhibition of the BR pathway facilitates photomorphogenic growth by regulating both BR biosynthesis and signaling. The lines ending with arrows indicate promotion. The lines ending with bars indicate repression.

Automatic matches of the figure's words to Homo sapiens gene names (unchecked): NFYC, BIN2
